SynGO synapse annotation of Adcy8
Organism: Mus musculus
Type: Gene Ontology causal activity model
Rationale: Using a ADCY8 knockout, it is shown that adenylyl cyclase 8 (AC8) is required for mossy fiber LTP. -AC8 knockout displays a reduction in cAMP production (figure 1). -Mossy fiber LTP is strongly reduced in the AC8 knockout (figure 4). Numerous studies have demonstrated that mossy fiber LTP is expressed presynaptically (Zalutsky & Nicoll), and requires cAMP production and the activation of PKA. Since this form of LTP does not induce changes in presynaptic calcium influx (Kamiya et.al 2002), it must operate through potentiation of synaptic vesicle exocytosis. In addition, it is shown that other forms of plasticity (PTP and PPF) are also affected by AC8 knockout (figure 4). This is in line with a defect in regulation of synaptic vesicle exocytosis. However, based on the available data, it cannot be excluded that other processes (e.g. potentiation of calcium influx) contribute to PTP or PPF at the mossy fiber synapse.. Experimental description: Mice lacking a functional AC8 gene were generated by deletion of exon 1 and 2 kb 5' flanking region through homologous recombination (Schaefer et al., 2000).
Gene products: Adcy8

Annotated activities:
1. activity of Adcy8 [PMID 14585998]
   part of: modulation of chemical synaptic transmission (occurs in glutamatergic synapse (part of hippocampal formation)) [PMID 14585998]

2. activity of Adcy8 [PMID 14585998]
   part of: modulation of chemical synaptic transmission (occurs in hippocampal mossy fiber to CA3 synapse) [PMID 14585998]